Organism: Clostridium acetobutylicum (strain ATCC 824 / DSM 792 / JCM 1419 / IAM 19013 / LMG 5710 / NBRC 13948 / NRRL B-527 / VKM B-1787 / 2291 / W)

Sub-pathway: glycine from L-serine
Step 1 of 1: Serine hydroxymethyltransferase, gene glyA (CA_C2264), UniProt Q97GV1, EC 2.1.2.1
  (6R)-5,10-methylene-5,6,7,8-tetrahydrofolate + glycine + H2O = (6S)-5,6,7,8-tetrahydrofolate + L-serine [RHEA:15481]
  Cofactors: pyridoxal 5'-phosphate
  Location: Cytoplasm
  Evidence for the pathway: by sequence model

Pathway: glycine biosynthesis (amino-acid biosynthesis) in Clostridium acetobutylicum (strain ATCC 824 / DSM 792 / JCM 1419 / IAM 19013 / LMG 5710 / NBRC 13948 / NRRL B-527 / VKM B-1787 / 2291 / W).
